MNXR184220: glutathione-disulfide reductase

Reaction: 2 glutathione + NADP(+) = NADPH
Not balanced or not checked.
Compounds:
- glutathione (MNXM490899; chebi:57925), C10H16N3O6S, charge -1, SMILES [NH3+][C@@H](CCC(=O)N[C@@H](CS)C(=O)NCC(=O)[O-])C(=O)[O-]
- NADP(+) (MNXM5; chebi:58349), C21H25N7O17P3, charge -3, SMILES NC(=O)C1=CC=C[N+]([C@@H]2O[C@H](COP(=O)([O-])OP(=O)([O-])OC[C@H]3O[C@@H](N4C=NC5=C4N=CN=C5N)[C@H](OP(=O)([O-])[O-])[C@@H]3O)[C@@H](O)[C@H]2O)=C1
- NADPH (MNXM738702; chebi:57783), C21H26N7O17P3, charge -4, SMILES NC(=O)C1=CN([C@@H]2O[C@H](COP(=O)([O-])OP(=O)([O-])OC[C@H]3O[C@@H](N4C=NC5=C4N=CN=C5N)[C@H](OP(=O)([O-])[O-])[C@@H]3O)[C@@H](O)[C@H]2O)C=CC1
EC numbers: 1.8.1.7 (glutathione-disulfide reductase)

The same reaction in each source database:
- ModelSEED rxn41730: NADP + 2 GSH = NADPH + H+
